(R)-mevalonate:NAD+ oxidoreductase
KEGG reaction R02246

Equation
(R)-Mevalonate + NAD+ <=> Mevaldate + NADH + H+

Compounds
- NAD+ (C00003, C21H28N7O14P2)
- NADH (C00004, C21H29N7O14P2)
- H+ (C00080, H)
- (R)-Mevalonate (C00418, C6H12O4)
- Mevaldate (C00772, C6H10O4)

Substrate-product pairs
- NAD+ / NADH (RC00001)
- (R)-Mevalonate / Mevaldate (RC00170)

Enzymes
- alcohol dehydrogenase (EC 1.1.1.1)

Cross-references
- RHEA: 13224
